Pathway figure: Negative regulation of the IMD pathway
Paper: Negative regulation of immune responses on the fly. Kwang-Zin Lee, et al. EMBO J. 2011 Mar 16;30(6):988-990. PMC3061041, F1
Possible Homo sapiens genes, matched automatically to the figure's text: PVR, EGFR, FADD, POLE, TAB2, CYLD

Caption: Negative regulation of the IMD pathway. Basal negative regulators (green) prevent the constitutive activation of the IMD pathway. Inducible negative regulators (red) (PGRP-LF excepted) modulate the amplitude of the IMD response. The PVR/RAS MAPK may inhibit the IMD pathway by upregulating the expression of the PIRK negative regulator. Arrows: positive interaction; dashed arrows: indirect activation; red boxes: interactions taking place in the gut epithelium; ROS: reactive oxygen species; DAP-PGN: diaminopimelic acid peptidoglycan.
